Amino-acid degradation in Shigella sonnei (strain Ss046)

Class: Amino-acid degradation

Member: Gamma-aminobutyraldehyde dehydrogenase, gene patD (SSON_1693), UniProt Q3Z1H6, EC 1.2.1.19, 1.2.1.-
  4-aminobutanal + NAD(+) + H2O => 4-aminobutanoate + NADH + 2 H(+) [RHEA:19105]
  5-aminopentanal + NAD(+) + H2O => 5-aminopentanoate + NADH + 2 H(+) [RHEA:61632]
  Evidence for the pathway: by sequence model
